Curated chemical-gene interactions, Comparative Toxicogenomics Database (part 3 of 3)
Organism: Homo sapiens

- [the compound co-treated with Valproic Acid] results in increased expression of RIN3 mRNA (PMID 17183730)
- [the compound co-treated with Valproic Acid] results in increased expression of RINL mRNA (PMID 17183730)
- [the compound co-treated with Valproic Acid] results in increased expression of RIPK1 mRNA (PMID 17183730)
- [the compound co-treated with Valproic Acid] results in increased expression of RIPPLY1 mRNA (PMID 17183730)
- [the compound co-treated with Valproic Acid] results in increased expression of RMND5B mRNA (PMID 17183730)
- [the compound co-treated with Valproic Acid] results in increased expression of RNF152 mRNA (PMID 17183730)
- [the compound co-treated with Valproic Acid] results in increased expression of RNF187 mRNA (PMID 17183730)
- [the compound co-treated with Valproic Acid] results in increased expression of ROBO2 mRNA (PMID 17183730)
- [the compound co-treated with Valproic Acid] results in increased expression of ROMO1 mRNA (PMID 17183730)
- [the compound co-treated with Valproic Acid] results in increased expression of RPL10A mRNA (PMID 17183730)
- [the compound co-treated with Valproic Acid] results in increased expression of RPL13 mRNA (PMID 17183730)
- [the compound co-treated with Valproic Acid] results in increased expression of RPL17 mRNA (PMID 17183730)
- [the compound co-treated with Valproic Acid] results in increased expression of RPL18A mRNA (PMID 17183730)
- [the compound co-treated with Valproic Acid] results in increased expression of RPL23A mRNA (PMID 17183730)
- [the compound co-treated with Valproic Acid] results in increased expression of RPL24 mRNA (PMID 17183730)
- [the compound co-treated with Valproic Acid] results in increased expression of RPL26 mRNA (PMID 17183730)
- [the compound co-treated with Valproic Acid] results in increased expression of RPL27 mRNA (PMID 17183730)
- [the compound co-treated with Valproic Acid] results in increased expression of RPL31 mRNA (PMID 17183730)
- [the compound co-treated with Valproic Acid] results in increased expression of RPL34 mRNA (PMID 17183730)
- [the compound co-treated with Valproic Acid] results in increased expression of RPL36 mRNA (PMID 17183730)
- [the compound co-treated with Valproic Acid] results in increased expression of RPL37A mRNA (PMID 17183730)
- [the compound co-treated with Valproic Acid] results in increased expression of RPL37P6 mRNA (PMID 17183730)
- [the compound co-treated with Valproic Acid] results in increased expression of RPL39 mRNA (PMID 17183730)
- [the compound co-treated with Valproic Acid] results in increased expression of RPL41 mRNA (PMID 17183730)
- [the compound co-treated with Valproic Acid] results in increased expression of RPL7 mRNA (PMID 17183730)
- [the compound co-treated with Valproic Acid] results in increased expression of RPLP1 mRNA (PMID 17183730)
- [the compound co-treated with Valproic Acid] results in increased expression of RPP21 mRNA (PMID 17183730)
- [the compound co-treated with Valproic Acid] results in increased expression of RPS11 mRNA (PMID 17183730)
- [the compound co-treated with Valproic Acid] results in increased expression of RPS12 mRNA (PMID 17183730)
- [the compound co-treated with Valproic Acid] results in increased expression of RPS19BP1 mRNA (PMID 17183730)
- [the compound co-treated with Valproic Acid] results in increased expression of RPS2 mRNA (PMID 17183730)
- [the compound co-treated with Valproic Acid] results in increased expression of RPS27 mRNA (PMID 17183730)
- [the compound co-treated with Valproic Acid] results in increased expression of RPS27A mRNA (PMID 17183730)
- [the compound co-treated with Valproic Acid] results in decreased expression of RPS4Y1 mRNA (PMID 17183730)
- [the compound co-treated with Valproic Acid] results in increased expression of RPS6KA5 mRNA (PMID 17183730)
- [the compound co-treated with Valproic Acid] results in increased expression of RPS9 mRNA (PMID 17183730)
- [the compound co-treated with Valproic Acid] results in increased expression of RSPO4 mRNA (PMID 17183730)
- [the compound co-treated with Valproic Acid] results in increased expression of RSRP1 mRNA (PMID 17183730)
- [the compound co-treated with Valproic Acid] results in increased expression of RTN4RL1 mRNA (PMID 17183730)
- [the compound co-treated with Valproic Acid] results in increased expression of RWDD1 mRNA (PMID 17183730)
- [the compound co-treated with Valproic Acid] results in increased expression of RXRG mRNA (PMID 17183730)
- [the compound co-treated with Valproic Acid] results in increased expression of S100A6 mRNA (PMID 17183730)
- [the compound co-treated with Valproic Acid] results in decreased expression of S100A8 mRNA (PMID 17183730)
- [the compound co-treated with Valproic Acid] results in increased expression of S100PBP mRNA (PMID 17183730)
- [the compound co-treated with Valproic Acid] results in increased expression of SAMD4A mRNA (PMID 17183730)
- [the compound co-treated with Valproic Acid] results in increased expression of SAMM50 mRNA (PMID 17183730)
- [the compound co-treated with Valproic Acid] results in increased expression of SARAF mRNA (PMID 17183730)
- [the compound co-treated with Valproic Acid] results in increased expression of SCAP mRNA (PMID 17183730)
- [the compound co-treated with Valproic Acid] results in increased expression of SCARF1 mRNA (PMID 17183730)
- [the compound co-treated with Valproic Acid] results in decreased expression of SCML1 mRNA (PMID 17183730)
- [the compound co-treated with Valproic Acid] results in increased expression of SCNN1B mRNA (PMID 17183730)
- [the compound co-treated with Valproic Acid] results in increased expression of SCRN2 mRNA (PMID 17183730)
- [the compound co-treated with Valproic Acid] results in increased expression of SDF2L1 mRNA (PMID 17183730)
- [the compound co-treated with Valproic Acid] results in increased expression of SDHAF3 mRNA (PMID 17183730)
- [the compound co-treated with Valproic Acid] results in increased expression of SEC11C mRNA (PMID 17183730)
- [the compound co-treated with Valproic Acid] results in increased expression of SEC31A mRNA (PMID 17183730)
- [the compound co-treated with Valproic Acid] results in increased expression of SELENOW mRNA (PMID 17183730)
- [the compound co-treated with Valproic Acid] results in decreased expression of SELPLG mRNA (PMID 17183730)
- [the compound co-treated with Valproic Acid] results in increased expression of SEMA4A mRNA (PMID 17183730)
- [the compound co-treated with Valproic Acid] results in increased expression of SEPTIN2 mRNA (PMID 17183730)
- [the compound co-treated with Valproic Acid] results in increased expression of SERP2 mRNA (PMID 17183730)
- [the compound co-treated with Valproic Acid] results in increased expression of SERPING1 mRNA (PMID 17183730)
- [the compound co-treated with Valproic Acid] results in increased expression of SERTAD2 mRNA (PMID 17183730)
- [the compound co-treated with Valproic Acid] results in increased expression of SF1 mRNA (PMID 17183730)
- [the compound co-treated with Valproic Acid] results in increased expression of SF3B6 mRNA (PMID 17183730)
- [the compound co-treated with Valproic Acid] results in increased expression of SHANK2 mRNA (PMID 17183730)
- [the compound co-treated with Valproic Acid] results in increased expression of SHISA2 mRNA (PMID 17183730)
- [the compound co-treated with Valproic Acid] results in increased expression of SHOC1 mRNA (PMID 17183730)
- [the compound co-treated with Valproic Acid] results in decreased expression of SHOX2 mRNA (PMID 17183730)
- [the compound co-treated with Valproic Acid] results in increased expression of SIDT2 mRNA (PMID 17183730)
- [the compound co-treated with Valproic Acid] results in increased expression of SIPA1L1 mRNA (PMID 17183730)
- [the compound co-treated with Valproic Acid] results in decreased expression of SKI mRNA (PMID 17183730)
- [the compound co-treated with Valproic Acid] results in increased expression of SLC12A3 mRNA (PMID 17183730)
- [the compound co-treated with Valproic Acid] results in increased expression of SLC16A2 mRNA (PMID 17183730)
- [the compound co-treated with Valproic Acid] results in increased expression of SLC17A9 mRNA (PMID 17183730)
- [the compound co-treated with Valproic Acid] results in increased expression of SLC19A2 mRNA (PMID 17183730)
- [the compound co-treated with Valproic Acid] results in increased expression of SLC22A16 mRNA (PMID 17183730)
- [the compound co-treated with Valproic Acid] results in increased expression of SLC22A17 mRNA (PMID 17183730)
- the compound inhibits the reaction [SLC22A2 protein results in increased uptake of 4-(4-dimethylaminostyryl)-1-methylpyridinium] (PMID 21599003)
- [the compound co-treated with Valproic Acid] results in increased expression of SLC23A3 mRNA (PMID 17183730)
- [the compound co-treated with Valproic Acid] results in increased expression of SLC25A13 mRNA (PMID 17183730)
- [the compound co-treated with Valproic Acid] results in increased expression of SLC25A5 mRNA (PMID 17183730)
- [the compound co-treated with Valproic Acid] results in increased expression of SLC2A9 mRNA (PMID 17183730)
- [the compound co-treated with Valproic Acid] results in increased expression of SLC30A2 mRNA (PMID 17183730)
- [the compound co-treated with Valproic Acid] results in increased expression of SLC35C1 mRNA (PMID 17183730)
- [the compound co-treated with Valproic Acid] results in increased expression of SLC3A2 mRNA (PMID 17183730)
- [the compound co-treated with Valproic Acid] results in increased expression of SLC61A1 mRNA (PMID 17183730)
- [the compound co-treated with Valproic Acid] results in increased expression of SLC6A13 mRNA (PMID 17183730)
- [the compound co-treated with Valproic Acid] results in increased expression of SLC6A2 mRNA (PMID 17183730)
- [the compound co-treated with Valproic Acid] results in increased expression of SLC8B1 mRNA (PMID 17183730)
- [the compound co-treated with Valproic Acid] results in increased expression of SLIRP mRNA (PMID 17183730)
- [the compound co-treated with Valproic Acid] results in increased expression of SMARCC1 mRNA (PMID 17183730)
- [the compound co-treated with Valproic Acid] results in increased expression of SMO mRNA (PMID 17183730)
- [the compound co-treated with Valproic Acid] results in increased expression of SMURF2 mRNA (PMID 17183730)
- [the compound co-treated with Valproic Acid] results in increased expression of SNAI3 mRNA (PMID 17183730)
- [the compound co-treated with Valproic Acid] results in increased expression of SNF8 mRNA (PMID 17183730)
- [the compound co-treated with Valproic Acid] results in increased expression of SNRNP70 mRNA (PMID 17183730)
- [the compound co-treated with Valproic Acid] results in increased expression of SNRPB mRNA (PMID 17183730)
- [the compound co-treated with Valproic Acid] results in increased expression of SNRPB2 mRNA (PMID 17183730)
- [the compound co-treated with Valproic Acid] results in increased expression of SNRPD2 mRNA (PMID 17183730)
- [the compound co-treated with Valproic Acid] results in increased expression of SNRPG mRNA (PMID 17183730)
- [the compound co-treated with Valproic Acid] results in increased expression of SNU13 mRNA (PMID 17183730)
- [the compound co-treated with Valproic Acid] results in increased expression of SOX1 mRNA (PMID 17183730)
- [the compound co-treated with Valproic Acid] results in increased expression of SOX9 mRNA (PMID 17183730)
- [the compound co-treated with Valproic Acid] results in increased expression of SPDEF mRNA (PMID 17183730)
- [the compound co-treated with Valproic Acid] results in increased expression of SPINT1 mRNA (PMID 17183730)
- [the compound co-treated with Valproic Acid] results in decreased expression of SPRR1A mRNA (PMID 17183730)
- [the compound co-treated with Valproic Acid] results in decreased expression of SPRR1B mRNA (PMID 17183730)
- [the compound co-treated with Valproic Acid] results in increased expression of SPSB2 mRNA (PMID 17183730)
- [the compound co-treated with Valproic Acid] results in increased expression of SRP72 mRNA (PMID 17183730)
- [the compound co-treated with Valproic Acid] results in increased expression of SRP9 mRNA (PMID 17183730)
- [the compound co-treated with Valproic Acid] results in increased expression of SRPK3 mRNA (PMID 17183730)
- [the compound co-treated with Valproic Acid] results in increased expression of SRXN1 mRNA (PMID 17183730)
- [the compound co-treated with Valproic Acid] results in increased expression of SSBP4 mRNA (PMID 17183730)
- [the compound co-treated with Valproic Acid] results in increased expression of SSPN mRNA (PMID 17183730)
- [the compound co-treated with Valproic Acid] results in increased expression of SSR1 mRNA (PMID 17183730)
- [the compound co-treated with Valproic Acid] results in increased expression of ST8SIA2 mRNA (PMID 17183730)
- [the compound co-treated with Valproic Acid] results in increased expression of STAB2 mRNA (PMID 17183730)
- [the compound co-treated with Valproic Acid] results in increased expression of STAG1 mRNA (PMID 17183730)
- [the compound co-treated with Valproic Acid] results in decreased expression of STEAP2 mRNA (PMID 17183730)
- [the compound co-treated with Valproic Acid] results in increased expression of STK38 mRNA (PMID 17183730)
- [the compound co-treated with Valproic Acid] results in increased expression of STX11 mRNA (PMID 17183730)
- [the compound co-treated with Valproic Acid] results in increased expression of STX5 mRNA (PMID 17183730)
- [the compound co-treated with Valproic Acid] results in increased expression of STYX mRNA (PMID 17183730)
- [the compound co-treated with Valproic Acid] results in increased expression of SUFU mRNA (PMID 17183730)
- [the compound co-treated with Valproic Acid] results in increased expression of SUMO3 mRNA (PMID 17183730)
- [the compound co-treated with Valproic Acid] results in increased expression of SYP mRNA (PMID 17183730)
- [the compound co-treated with Valproic Acid] results in increased expression of SYT6 mRNA (PMID 17183730)
- [the compound co-treated with Valproic Acid] results in increased expression of TACC2 mRNA (PMID 17183730)
- [the compound co-treated with Valproic Acid] results in increased expression of TAF12 mRNA (PMID 17183730)
- [the compound co-treated with Valproic Acid] results in increased expression of TAFA1 mRNA (PMID 17183730)
- [the compound co-treated with Valproic Acid] results in increased expression of TALDO1 mRNA (PMID 17183730)
- [the compound co-treated with Valproic Acid] results in increased expression of TAS2R5 mRNA (PMID 17183730)
- [the compound co-treated with Valproic Acid] results in increased expression of TBC1D1 mRNA (PMID 17183730)
- [the compound co-treated with Valproic Acid] results in increased expression of TBCD mRNA (PMID 17183730)
- [the compound co-treated with Valproic Acid] results in increased expression of TBRG1 mRNA (PMID 17183730)
- [the compound co-treated with Valproic Acid] results in increased expression of TBX18 mRNA (PMID 17183730)
- [the compound co-treated with Valproic Acid] results in increased expression of TCERG1 mRNA (PMID 17183730)
- [the compound co-treated with Valproic Acid] results in increased expression of TCF12 mRNA (PMID 17183730)
- [the compound co-treated with Valproic Acid] results in increased expression of TEC mRNA (PMID 17183730)
- [the compound co-treated with Valproic Acid] results in increased expression of TENT5A mRNA (PMID 17183730)
- [the compound co-treated with Valproic Acid] results in increased expression of TFCP2 mRNA (PMID 17183730)
- [the compound co-treated with Valproic Acid] results in increased expression of TFDP1 mRNA (PMID 17183730)
- [the compound co-treated with Valproic Acid] results in increased expression of TFF2 mRNA (PMID 17183730)
- [the compound co-treated with Valproic Acid] results in increased expression of TGIF2 mRNA (PMID 17183730)
- [the compound co-treated with Valproic Acid] results in increased expression of THEM6 mRNA (PMID 17183730)
- [the compound co-treated with Valproic Acid] results in increased expression of THRAP3 mRNA (PMID 17183730)
- [the compound co-treated with Valproic Acid] results in increased expression of THY1 mRNA (PMID 17183730)
- [the compound co-treated with Valproic Acid] results in increased expression of TIMM13 mRNA (PMID 17183730)
- [the compound co-treated with Valproic Acid] results in increased expression of TIMM50 mRNA (PMID 17183730)
- [the compound co-treated with Valproic Acid] results in increased expression of TIMM8B mRNA (PMID 17183730)
- [the compound co-treated with Valproic Acid] results in increased expression of TIMP2 mRNA (PMID 17183730)
- [the compound co-treated with Valproic Acid] results in increased expression of TIPRL mRNA (PMID 17183730)
- [the compound co-treated with Valproic Acid] results in increased expression of TLE5 mRNA (PMID 17183730)
- [the compound co-treated with Valproic Acid] results in increased expression of TM7SF3 mRNA (PMID 17183730)
- [the compound co-treated with Valproic Acid] results in increased expression of TMA7 mRNA (PMID 17183730)
- [the compound co-treated with Valproic Acid] results in increased expression of TMCO1 mRNA (PMID 17183730)
- [the compound co-treated with Valproic Acid] results in increased expression of TMED3 mRNA (PMID 17183730)
- [the compound co-treated with Valproic Acid] results in increased expression of TMEM248 mRNA (PMID 17183730)
- [the compound co-treated with Valproic Acid] results in increased expression of TMEM260 mRNA (PMID 17183730)
- [the compound co-treated with Valproic Acid] results in increased expression of TMEM80 mRNA (PMID 17183730)
- [the compound co-treated with Valproic Acid] results in increased expression of TMEM9 mRNA (PMID 17183730)
- [the compound co-treated with Valproic Acid] results in increased expression of TMSB10 mRNA (PMID 17183730)
- [the compound co-treated with Valproic Acid] results in increased expression of TNFAIP8 mRNA (PMID 17183730)
- [the compound co-treated with Valproic Acid] results in increased expression of TOMM20 mRNA (PMID 17183730)
- [the compound co-treated with Valproic Acid] results in increased expression of TOMM7 mRNA (PMID 17183730)
- [the compound co-treated with Valproic Acid] results in decreased expression of TOPBP1 mRNA (PMID 17183730)
- [the compound co-treated with Valproic Acid] results in increased expression of TP53 mRNA (PMID 17183730)
- [the compound co-treated with Valproic Acid] results in increased expression of TPI1 mRNA (PMID 17183730)
- [the compound co-treated with Valproic Acid] results in increased expression of TPM2 mRNA (PMID 17183730)
- [the compound co-treated with Valproic Acid] results in increased expression of TPSAB1 mRNA (PMID 17183730)
- [the compound co-treated with Valproic Acid] results in increased expression of TPTE2 mRNA (PMID 17183730)
- [the compound co-treated with Valproic Acid] results in increased expression of TRAF2 mRNA (PMID 17183730)
- [the compound co-treated with Valproic Acid] results in increased expression of TRAPPC4 mRNA (PMID 17183730)
- [the compound co-treated with Valproic Acid] results in increased expression of TRAPPC6A mRNA (PMID 17183730)
- [the compound co-treated with Valproic Acid] results in increased expression of TRIB2 mRNA (PMID 17183730)
- [the compound co-treated with Valproic Acid] results in increased expression of TRIM46 mRNA (PMID 17183730)
- [the compound co-treated with Valproic Acid] results in decreased expression of TRIM61 mRNA (PMID 17183730)
- [the compound co-treated with Valproic Acid] results in increased expression of TRIP10 mRNA (PMID 17183730)
- [the compound co-treated with Valproic Acid] results in increased expression of TRIP6 mRNA (PMID 17183730)
- [the compound co-treated with Valproic Acid] results in increased expression of TRPT1 mRNA (PMID 17183730)
- [the compound co-treated with Valproic Acid] results in increased expression of TSEN54 mRNA (PMID 17183730)
- [the compound co-treated with Valproic Acid] results in increased expression of TSPAN10 mRNA (PMID 17183730)
- [the compound co-treated with Valproic Acid] results in increased expression of TSPAN18 mRNA (PMID 17183730)
- [the compound co-treated with Valproic Acid] results in increased expression of TSPO mRNA (PMID 17183730)
- [the compound co-treated with Valproic Acid] results in increased expression of TST mRNA (PMID 17183730)
- [the compound co-treated with Valproic Acid] results in increased expression of TUBB6 mRNA (PMID 17183730)
- [the compound co-treated with Valproic Acid] results in increased expression of TYW3 mRNA (PMID 17183730)
- [the compound co-treated with Valproic Acid] results in increased expression of UBA52 mRNA (PMID 17183730)
- [the compound co-treated with Valproic Acid] results in increased expression of UBE2L6 mRNA (PMID 17183730)
- [the compound co-treated with Valproic Acid] results in decreased expression of UBOX5 mRNA (PMID 17183730)
- [the compound co-treated with Valproic Acid] results in increased expression of UBXD2 mRNA (PMID 17183730)
- [the compound co-treated with Valproic Acid] results in increased expression of UBXN11 mRNA (PMID 17183730)
- [the compound co-treated with Valproic Acid] results in increased expression of UGGT2 mRNA (PMID 17183730)
- [the compound co-treated with Valproic Acid] results in increased expression of ULBP1 mRNA (PMID 17183730)
- [the compound co-treated with Valproic Acid] results in increased expression of UNC45A mRNA (PMID 17183730)
- [the compound co-treated with Valproic Acid] results in increased expression of UQCC2 mRNA (PMID 17183730)
- [the compound co-treated with Valproic Acid] results in increased expression of UQCRB mRNA (PMID 17183730)
- [the compound co-treated with Valproic Acid] results in increased expression of UQCRQ mRNA (PMID 17183730)
- [the compound co-treated with Valproic Acid] results in increased expression of USF3 mRNA (PMID 17183730)
- [the compound co-treated with Valproic Acid] results in increased expression of USP33 mRNA (PMID 17183730)
- [the compound co-treated with Valproic Acid] results in increased expression of USP40 mRNA (PMID 17183730)
- [the compound co-treated with Valproic Acid] results in increased expression of USP49 mRNA (PMID 17183730)
- [the compound co-treated with Valproic Acid] results in increased expression of VEGFB mRNA (PMID 17183730)
- [the compound co-treated with Valproic Acid] results in increased expression of WBP2NL mRNA (PMID 17183730)
- [the compound co-treated with Valproic Acid] results in increased expression of WBP4 mRNA (PMID 17183730)
- [the compound co-treated with Valproic Acid] results in increased expression of WDR46 mRNA (PMID 17183730)
- [the compound co-treated with Valproic Acid] results in increased expression of WNT1 mRNA (PMID 17183730)
- [the compound co-treated with Valproic Acid] results in increased expression of XYLB mRNA (PMID 17183730)
- [the compound co-treated with Valproic Acid] results in increased expression of YTHDF1 mRNA (PMID 17183730)
- [the compound co-treated with Valproic Acid] results in increased expression of YWHAQ mRNA (PMID 17183730)
- [the compound co-treated with Valproic Acid] results in increased expression of ZC3H3 mRNA (PMID 17183730)
- [the compound co-treated with Valproic Acid] results in increased expression of ZDHHC17 mRNA (PMID 17183730)
- [the compound co-treated with Valproic Acid] results in increased expression of ZDHHC7 mRNA (PMID 17183730)
- [the compound co-treated with Valproic Acid] results in increased expression of ZFAND2B mRNA (PMID 17183730)
- [the compound co-treated with Valproic Acid] results in increased expression of ZFP62 mRNA (PMID 17183730)
- [the compound co-treated with Valproic Acid] results in increased expression of ZFR mRNA (PMID 17183730)
- [the compound co-treated with Valproic Acid] results in increased expression of ZMPSTE24 mRNA (PMID 17183730)
- [the compound co-treated with Valproic Acid] results in decreased expression of ZNF18 mRNA (PMID 17183730)
- [the compound co-treated with Valproic Acid] results in increased expression of ZNF211 mRNA (PMID 17183730)
- [the compound co-treated with Valproic Acid] results in increased expression of ZNF227 mRNA (PMID 17183730)
- [the compound co-treated with Valproic Acid] results in increased expression of ZNF354C mRNA (PMID 17183730)
- [the compound co-treated with Valproic Acid] results in increased expression of ZNF398 mRNA (PMID 17183730)
- [the compound co-treated with Valproic Acid] results in increased expression of ZNF439 mRNA (PMID 17183730)
- [the compound co-treated with Valproic Acid] results in increased expression of ZNF441 mRNA (PMID 17183730)
- [the compound co-treated with Valproic Acid] results in increased expression of ZNF45 mRNA (PMID 17183730)
- [the compound co-treated with Valproic Acid] results in increased expression of ZNF493 mRNA (PMID 17183730)
- [the compound co-treated with Valproic Acid] results in increased expression of ZNF519 mRNA (PMID 17183730)
- [the compound co-treated with Valproic Acid] results in increased expression of ZNF540 mRNA (PMID 17183730)
- [the compound co-treated with Valproic Acid] results in increased expression of ZNF556 mRNA (PMID 17183730)
- [the compound co-treated with Valproic Acid] results in increased expression of ZNF592 mRNA (PMID 17183730)
- [the compound co-treated with Valproic Acid] results in increased expression of ZNF621 mRNA (PMID 17183730)
- [the compound co-treated with Valproic Acid] results in increased expression of ZNF622 mRNA (PMID 17183730)
- [the compound co-treated with Valproic Acid] results in increased expression of ZNF701 mRNA (PMID 17183730)
- [the compound co-treated with Valproic Acid] results in increased expression of ZNF768 mRNA (PMID 17183730)

Effects on cell and tissue processes:
- the compound results in decreased cell population proliferation, in Omentum, Epithelial Cells, Cells, Cultured (PMID 8941590)
- the compound inhibits the reaction [Acrolein promotes the reaction [Zidovudine results in increased cellular response to DNA damage stimulus]], in Hep G2 Cells (PMID 27238871)
- the compound inhibits the reaction [Zidovudine results in increased cellular response to DNA damage stimulus], in Hep G2 Cells (PMID 27238871)
- the compound results in decreased DNA methylation, in Jurkat Cells (PMID 3258330)
- the compound inhibits the reaction [Acrolein promotes the reaction [Zidovudine results in increased histone H3-K9 acetylation]], in Hep G2 Cells (PMID 27238871)
- the compound inhibits the reaction [Acrolein results in increased histone H3-K9 acetylation], in Hep G2 Cells (PMID 27238871)
- the compound inhibits the reaction [Zidovudine promotes the reaction [Acrolein results in increased histone H3-K9 acetylation]], in Hep G2 Cells (PMID 27238871)
- the compound inhibits the reaction [Zidovudine results in increased histone H3-K9 acetylation], in Hep G2 Cells (PMID 27238871)
- the compound inhibits the reaction [3-methylquinoline results in increased positive regulation of intracellular estrogen receptor signaling pathway], in Cell Line, Tumor (PMID 30896932)
- the compound inhibits the reaction [8-methylquinoline results in increased positive regulation of intracellular estrogen receptor signaling pathway], in Cell Line, Tumor (PMID 30896932)
- the compound affects regulation of blood circulation, in Cardiovascular System (PMID 6861318)
- the compound affects regulation of blood circulation, in Heart (PMID 7282752)
- [the compound co-treated with Isosorbide Dinitrate] results in decreased regulation of blood pressure, in Cardiovascular System (PMID 6200724, 7225252)
- [the compound co-treated with Propranolol] results in decreased regulation of blood pressure, in Cardiovascular System (PMID 3777700, 653302)
- the compound inhibits the reaction [AGT protein results in increased regulation of blood pressure], in Cardiovascular System (PMID 10886570)
- the compound inhibits the reaction [Carmine results in increased regulation of blood pressure], in Cardiovascular System (PMID 841782)
- the compound results in decreased regulation of blood pressure, in Cardiovascular System (PMID 10796261, 11942883, 20490904)
- the compound results in increased regulation of blood pressure, in Pulmonary Artery (PMID 1071683)
- [Methyldopa co-treated with the compound co-treated with Furosemide co-treated with Metolazone co-treated with Propranolol] results in decreased regulation of blood pressure, in Cardiovascular System (PMID 635611)
- [Pindolol co-treated with the compound] results in decreased regulation of blood pressure, in Kidney, Blood Vessels (PMID 6125096)
- [the compound co-treated with Isosorbide Dinitrate] results in increased regulation of heart rate, in Heart (PMID 6200724)
- [the compound co-treated with Propranolol] results in decreased regulation of heart rate, in Heart (PMID 653302)
- the compound results in increased regulation of heart rate, in Heart (PMID 1071683, 3154321, 3799428)
- the compound results in increased regulation of heart rate, in Cardiovascular System (PMID 2857601)
- [the compound co-treated with Isosorbide Dinitrate] results in increased vasodilation, in Heart (PMID 6200724)
- the compound results in increased vasodilation, in Cardiovascular System (PMID 102028)
- the compound results in increased vasodilation, in Blood Vessels (PMID 6200724)

Compound: Hydralazine (MeSH D006830)
